Organism: Homo sapiens
Source: KEGG-PC, pathway

Members (23):
1. ANPEP, B4DE40, B4DJB4, G6PD, GCLM, GGCT, GGT5, GPX4, GPX6, GSR, GSS, H6PD, IDH1, LAP3, ODC1, OPLAH, PGD, Q0D2I8, Q59E93, RRM1, SMS, SRM, TXNDC12

Category: Glutathione metabolism